# Guanine deaminase (guaD, PA1521); also called Guanase, Guanine aminase, Guanine aminohydrolase, GAH

Organism: Pseudomonas aeruginosa PAO1
Location: Cytoplasmic
General function: Involved in hydrolase activity
Specific function: Catalyzes the hydrolytic deamination of guanine, producing xanthine and ammonia

## Metabolites
Ammonia; Ammonium; Guanine; Hydrogen ion; Water; Xanthine

## Gene Ontology
Function: binding; catalytic activity; cation binding; guanine deaminase activity; hydrolase activity; hydrolase activity, acting on carbon-nitrogen (but not peptide) bonds; hydrolase activity, acting on carbon-nitrogen (but not peptide) bonds, in cyclic amidines; ion binding; metal ion binding; transition metal ion binding; zinc ion binding